USP13
Organism: Homo sapiens
Identifier: Q92995
Protein name: Ubiquitin carboxyl-terminal hydrolase 13

Regulation collected from pathway and interaction resources:
- CLK3 (Dual specificity protein kinase CLK3) activates USP13 [PhosphoSite, REACH, SIGNOR, Sparser; PMID 32453420, 34177595]
- BECN1 (Beclin-1) activates USP13 [SIGNOR; PMID 21962518]
- METTL3 (N(6)-adenosine-methyltransferase catalytic subunit METTL3) activates USP13 [SIGNOR; PMID 36528756]
- Signalling regulators without a cited paper, each acts on USP13: AURKB [PhosphoSite]
- AR (Androgen receptor) regulates transcription of USP13 [HTRIdb; PMID 20610535]
- Phosphorylation at Ser114 by AURKB [PhosphoSite]
- Phosphorylation at Tyr708 by CLK3 [PhosphoSite, REACH, SIGNOR, Sparser; PMID 32453420, 34177595]
- Binding partners, no direction known: DVL1 [HPRD, SPIKE; PMID 16169070]; FNBP1L [HPRD, SPIKE; PMID 16169070]; FUNDC2 [HPRD, SPIKE; PMID 16169070]; LAPTM5 [HPRD, SPIKE; PMID 15231748]; MRPL20 [HPRD, SPIKE; PMID 16169070]; MYO15A [HPRD, SPIKE; PMID 16169070]; PTEN [BioGRID, HINT; PMID 31200745, 24270891, 26280536, 33378983]

Intercellular roles and location: intracellular